Ligand: AC-90179
Type: synthetic organic

Targets:
- 5-HT2A receptor [HTR2A] (antagonist, inverse agonist; pKi 9.7; human; PMID 15102927)
- 5-HT2C receptor [HTR2C] (antagonist, inverse agonist; pKi 5.5; human; PMID 9395253)